Automatic matches of the figure's words to Homo sapiens gene names (unchecked): GMPS, GDA, AIDA

Caption: Unigenes involved in the three metabolic pathways. The number in parenthesis means the number of unigenes identified in C. taliensis, and the color bar represents the identity and coverage of the best unigene (Additional file ) detected in C. taliensis against its corresponding gene in C. sinensis. a) Flavonoids biosynthesis pathway. b) Theanine biosynthesis pathway. c) Caffeine biosynthesis pathway.
Paper: De novo transcriptome assembly of the wild relative of tea tree (Camellia taliensis) and comparative analysis with tea transcriptome identified putative genes associated with tea quality and stress response. Hai-Bin Zhang, et al. BMC Genomics. 2015;16(1):298. PMC4404113, F5
Pathway figure: Unigenes involved in the three metabolic pathways
